3′-hydroxy-3,4,5,4′-tetramethoxystilbene, the metabolite of resveratrol analogue DMU-212, inhibits ovarian cancer cell growth in vitro and in a mice xenograft model
3′-hydroxy-3,4,5,4′-tetramethoxystilbene, the metabolite of resveratrol analogue DMU-212, inhibits ovarian cancer cell growth in vitro and in a mice xenograft model. Hanna Piotrowska-Kempisty, et al. Sci Rep. 2016;6:32627. PMC5009320, F5

Expression changes of p53 target genes are mapped by colours; green colour–increase in expression, red colour–decrease in expression.

Automatic matches of the figure's words to Homo sapiens gene names (unchecked): CDK2, FAS, CASP8, BID, BAX, CASP3, PIGS, CASP9, PERP, IGFBP3, MTOR, PTEN, TSC2, MDM2, SIAH1, COP1
Automatic matches of the figure's words to Mus musculus gene names (unchecked): Cdk2, Fas, Casp8, Bid, Bax, Casp3, Pigs, Casp9, Perp, Igfbp3, Tsp1, Mtor, Pten, Tsc2, Mdm2, Cop1
